MEIS1 (Meis homeobox 1)
Signalling relations curated in SPIKE. Organism: Homo sapiens.

- Upstream: MIR155 inhibits (-) MEIS1. Luciferase activity assay [Romania 2008, PMID 18950466]
- Upstream: KMT2A activates (+) MEIS1 [Milne 2005, PMID 16199523]
- Upstream: KMT2A regulates (effect not stated) MEIS1 by transcription regulation [Milne 2005, PMID 16199523]
- Downstream: MEIS1 activates (+) PAX6 by transcription regulation. In the ppr [Zhang X 2002, PMID 12183364]